Isoflurane (part 2 of 2)
Mus musculus, Comparative Toxicogenomics Database, MeSH D007530

- NFE2L2 protein affects the reaction [trilobatin inhibits the reaction [Isoflurane results in decreased cellular metabolic process]], in Hippocampus, Neurons, Cell Line, Transformed (PMID 32663520)
- trilobatin inhibits the reaction [Isoflurane results in decreased cellular metabolic process], in Hippocampus, Neurons, Cell Line, Transformed (PMID 32663520)
- Isoflurane results in decreased cognition (PMID 35187972)
- SETD7 protein affects the reaction [Isoflurane results in decreased cognition] (PMID 35187972)
- Isoflurane results in increased cysteine-type endopeptidase activity, in Hippocampus, Neurons, Cell Line, Transformed (PMID 32663520)
- NFE2L2 protein affects the reaction [trilobatin inhibits the reaction [Isoflurane results in increased cysteine-type endopeptidase activity]], in Hippocampus, Neurons, Cell Line, Transformed (PMID 32663520)
- trilobatin inhibits the reaction [Isoflurane results in increased cysteine-type endopeptidase activity], in Hippocampus, Neurons, Cell Line, Transformed (PMID 32663520)
- 2-(1,3-benzodioxol-5-yl)-N-(5-methyl-4-(1-(2-methylbenzoyl)-2,3-dihydroindol-5-yl)-1,3-thiazol-2-yl)acetamide inhibits the reaction [Isoflurane inhibits the reaction [[[Glucose deficiency co-treated with Oxygen deficiency] results in increased detection of oxidative stress] which results in decreased abundance of Glutathione]], in Cerebral Cortex, Neurons, Cells, Cultured (PMID 33508982)
- 2-(1,3-benzodioxol-5-yl)-N-(5-methyl-4-(1-(2-methylbenzoyl)-2,3-dihydroindol-5-yl)-1,3-thiazol-2-yl)acetamide inhibits the reaction [Isoflurane inhibits the reaction [[[Glucose deficiency co-treated with Oxygen deficiency] results in increased detection of oxidative stress] which results in increased abundance of Malondialdehyde]], in Cerebral Cortex, Neurons, Cells, Cultured (PMID 33508982)
- 2-(1,3-benzodioxol-5-yl)-N-(5-methyl-4-(1-(2-methylbenzoyl)-2,3-dihydroindol-5-yl)-1,3-thiazol-2-yl)acetamide inhibits the reaction [Isoflurane inhibits the reaction [[[Glucose deficiency co-treated with Oxygen deficiency] results in increased detection of oxidative stress] which results in increased abundance of Reactive Oxygen Species]], in Cerebral Cortex, Neurons, Cells, Cultured (PMID 33508982)
- Isoflurane inhibits the reaction [2-(1,3-benzodioxol-5-yl)-N-(5-methyl-4-(1-(2-methylbenzoyl)-2,3-dihydroindol-5-yl)-1,3-thiazol-2-yl)acetamide promotes the reaction [[[Glucose deficiency co-treated with Oxygen deficiency] results in increased detection of oxidative stress] which results in decreased abundance of Glutathione]], in Cerebral Cortex, Neurons, Cells, Cultured (PMID 33508982)
- Isoflurane inhibits the reaction [2-(1,3-benzodioxol-5-yl)-N-(5-methyl-4-(1-(2-methylbenzoyl)-2,3-dihydroindol-5-yl)-1,3-thiazol-2-yl)acetamide promotes the reaction [[[Glucose deficiency co-treated with Oxygen deficiency] results in increased detection of oxidative stress] which results in increased abundance of Malondialdehyde]], in Cerebral Cortex, Neurons, Cells, Cultured (PMID 33508982)
- Isoflurane inhibits the reaction [2-(1,3-benzodioxol-5-yl)-N-(5-methyl-4-(1-(2-methylbenzoyl)-2,3-dihydroindol-5-yl)-1,3-thiazol-2-yl)acetamide promotes the reaction [[[Glucose deficiency co-treated with Oxygen deficiency] results in increased detection of oxidative stress] which results in increased abundance of Reactive Oxygen Species]], in Cerebral Cortex, Neurons, Cells, Cultured (PMID 33508982)
- Isoflurane inhibits the reaction [[[Glucose deficiency co-treated with Oxygen deficiency] results in increased detection of oxidative stress] which results in decreased abundance of Glutathione], in Cerebral Cortex, Neurons, Cells, Cultured (PMID 33508982)
- Isoflurane inhibits the reaction [[[Glucose deficiency co-treated with Oxygen deficiency] results in increased detection of oxidative stress] which results in increased abundance of Malondialdehyde], in Cerebral Cortex, Neurons, Cells, Cultured (PMID 33508982)
- Isoflurane inhibits the reaction [[[Glucose deficiency co-treated with Oxygen deficiency] results in increased detection of oxidative stress] which results in increased abundance of Reactive Oxygen Species], in Cerebral Cortex, Neurons, Cells, Cultured (PMID 33508982)
- Isoflurane results in decreased immune response-regulating cell surface receptor signaling pathway involved in phagocytosis, in Neutrophils (PMID 28003439)
- 2-(1,3-benzodioxol-5-yl)-N-(5-methyl-4-(1-(2-methylbenzoyl)-2,3-dihydroindol-5-yl)-1,3-thiazol-2-yl)acetamide inhibits the reaction [Isoflurane inhibits the reaction [[Glucose deficiency co-treated with Oxygen deficiency] results in increased lactate dehydrogenase activity]], in Cerebral Cortex, Neurons, Cells, Cultured, Extracellular Fluid (PMID 33508982)
- Isoflurane inhibits the reaction [2-(1,3-benzodioxol-5-yl)-N-(5-methyl-4-(1-(2-methylbenzoyl)-2,3-dihydroindol-5-yl)-1,3-thiazol-2-yl)acetamide promotes the reaction [[Glucose deficiency co-treated with Oxygen deficiency] results in increased lactate dehydrogenase activity]], in Cerebral Cortex, Neurons, Cells, Cultured, Extracellular Fluid (PMID 33508982)
- Isoflurane inhibits the reaction [[Glucose deficiency co-treated with Oxygen deficiency] results in increased lactate dehydrogenase activity], in Cerebral Cortex, Neurons, Cells, Cultured, Extracellular Fluid (PMID 33508982)
- Isoflurane results in increased lactate dehydrogenase activity, in Hippocampus, Neurons, Cell Line, Transformed (PMID 35164634)
- MEG3 mRNA affects the reaction [Isoflurane results in increased lactate dehydrogenase activity], in Hippocampus, Neurons, Cell Line, Transformed (PMID 35164634)
- Isoflurane affects lipid catabolic process, in Hippocampus, Neurons, Cell Line, Transformed (PMID 32663520)
- [Isoflurane affects lipid catabolic process] which results in increased abundance of Malondialdehyde, in Hippocampus, Neurons, Cell Line, Transformed (PMID 32663520)
- NFE2L2 protein affects the reaction [trilobatin inhibits the reaction [[Isoflurane affects lipid catabolic process] which results in increased abundance of Malondialdehyde]], in Hippocampus, Neurons, Cell Line, Transformed (PMID 32663520)
- trilobatin inhibits the reaction [[Isoflurane affects lipid catabolic process] which results in increased abundance of Malondialdehyde], in Hippocampus, Neurons, Cell Line, Transformed (PMID 32663520)
- Isoflurane affects mRNA methylation, in Brain (PMID 35249202)
- [Isoflurane affects mRNA methylation] which affects the abundance of N-methyladenosine, in Brain (PMID 35249202)
- Isoflurane affects negative regulation of catalase activity, in Neurons, Cells, Cultured (PMID 23922164)
- Resveratrol inhibits the reaction [Isoflurane affects negative regulation of catalase activity], in Neurons, Cells, Cultured (PMID 23922164)
- Isoflurane affects negative regulation of cell population proliferation, in Neurons, Cells, Cultured (PMID 23922164)
- Isoflurane affects negative regulation of protein kinase B signaling, in Neurons, Cells, Cultured (PMID 23922164)
- Resveratrol inhibits the reaction [Isoflurane affects negative regulation of protein kinase B signaling], in Neurons, Cells, Cultured (PMID 23922164)
- Isoflurane affects negative regulation of superoxide dismutase activity, in Neurons, Cells, Cultured (PMID 23922164)
- Resveratrol inhibits the reaction [Isoflurane affects negative regulation of superoxide dismutase activity], in Neurons, Cells, Cultured (PMID 23922164)
- Isoflurane results in increased negative regulation of synapse assembly, in CA1 Region, Hippocampal (PMID 35249202)
- Isoflurane results in increased negative regulation of synapse assembly, in Prefrontal Cortex (PMID 35249202)
- Isoflurane results in increased negative regulation of synapse assembly, in Superior Colliculi (PMID 35249202)
- Isoflurane affects neuron cellular homeostasis, in Hippocampus, Neurons (PMID 35187972)
- SETD7 protein affects the reaction [Isoflurane affects neuron cellular homeostasis], in Hippocampus, Neurons (PMID 35187972)
- Isoflurane results in decreased neutrophil chemotaxis, in Neutrophils (PMID 28003439)
- Isoflurane inhibits the reaction [Lipopolysaccharides results in increased neutrophil extravasation], in Lung (PMID 16508399)
- Isoflurane results in decreased neutrophil extravasation, in Neutrophils (PMID 18382663, 28003439)
- fraxetin inhibits the reaction [Isoflurane results in increased positive regulation of apoptotic process], in Hippocampus (PMID 34553399)
- Isoflurane results in increased positive regulation of apoptotic process, in Hippocampus (PMID 34553399)
- butin inhibits the reaction [Isoflurane affects positive regulation of apoptotic signaling pathway], in Neurons, Cells, Cultured (PMID 23922164)
- Isoflurane affects positive regulation of apoptotic signaling pathway, in Neurons, Cells, Cultured (PMID 23922164)
- Resveratrol inhibits the reaction [Isoflurane affects positive regulation of apoptotic signaling pathway], in Neurons, Cells, Cultured (PMID 23922164)
- 2-(4-morpholinyl)-8-phenyl-4H-1-benzopyran-4-one inhibits the reaction [fraxetin inhibits the reaction [Isoflurane results in increased positive regulation of autophagy]], in Hippocampus (PMID 34553399)
- Acetylcysteine inhibits the reaction [Isoflurane results in increased positive regulation of autophagy], in Hippocampus (PMID 34553399)
- fraxetin inhibits the reaction [Isoflurane results in increased positive regulation of autophagy], in Hippocampus (PMID 34553399)
- Isoflurane results in increased positive regulation of autophagy, in Hippocampus (PMID 34553399)
- Acetylcysteine inhibits the reaction [Isoflurane results in decreased positive regulation of cell population proliferation], in Hippocampus (PMID 34553399)
- fraxetin inhibits the reaction [Isoflurane results in decreased positive regulation of cell population proliferation], in Hippocampus (PMID 34553399)
- Isoflurane results in decreased positive regulation of cell population proliferation, in Hippocampus (PMID 34553399)
- Isoflurane affects positive regulation of mitochondrial membrane permeability involved in apoptotic process, in Neurons, Cells, Cultured (PMID 23922164)
- Resveratrol inhibits the reaction [Isoflurane affects positive regulation of mitochondrial membrane permeability involved in apoptotic process], in Neurons, Cells, Cultured (PMID 23922164)
- Isoflurane affects positive regulation of neuron apoptotic process, in Neurons, Cells, Cultured (PMID 23922164)
- Resveratrol inhibits the reaction [Isoflurane affects positive regulation of neuron apoptotic process], in Neurons, Cells, Cultured (PMID 23922164)
- Acetylcysteine inhibits the reaction [Isoflurane results in increased positive regulation of reactive oxygen species biosynthetic process], in Hippocampus (PMID 34553399)
- fraxetin inhibits the reaction [Isoflurane results in increased positive regulation of reactive oxygen species biosynthetic process], in Hippocampus (PMID 34553399)
- Isoflurane results in increased positive regulation of reactive oxygen species biosynthetic process, in Hippocampus (PMID 34553399)
- Isoflurane results in increased pyroptosis, in Hippocampus, Neurons (PMID 35187972)
- [Isoflurane results in increased pyroptosis] which results in increased expression of IL18 protein, in Hippocampus, Neurons (PMID 35187972)
- [Isoflurane results in increased pyroptosis] which results in increased expression of IL1B protein, in Hippocampus, Neurons (PMID 35187972)
- [Isoflurane results in increased pyroptosis] which results in increased expression of IL6 protein, in Hippocampus, Neurons (PMID 35187972)
- [Isoflurane results in increased pyroptosis] which results in increased expression of TNF protein, in Hippocampus, Neurons (PMID 35187972)
- SETD7 protein affects the reaction [Isoflurane results in increased pyroptosis], in Hippocampus, Neurons (PMID 35187972)
- SETD7 protein affects the reaction [[Isoflurane results in increased pyroptosis] which results in increased expression of IL18 protein], in Hippocampus, Neurons (PMID 35187972)
- SETD7 protein affects the reaction [[Isoflurane results in increased pyroptosis] which results in increased expression of IL1B protein], in Hippocampus, Neurons (PMID 35187972)
- SETD7 protein affects the reaction [[Isoflurane results in increased pyroptosis] which results in increased expression of IL6 protein], in Hippocampus, Neurons (PMID 35187972)
- SETD7 protein affects the reaction [[Isoflurane results in increased pyroptosis] which results in increased expression of TNF protein], in Hippocampus, Neurons (PMID 35187972)
- Isoflurane affects reactive oxygen species metabolic process, in Neurons, Cells, Cultured (PMID 23922164)
- Isoflurane affects reactive oxygen species metabolic process, in Hippocampus, Neurons, Cell Line, Transformed, Intracellular Space (PMID 32663520)
- Isoflurane affects reactive oxygen species metabolic process, in Hippocampus, Neurons, Cell Line, Transformed (PMID 35164634)
- [Isoflurane affects reactive oxygen species metabolic process] which results in increased abundance of Malondialdehyde, in Hippocampus, Neurons, Cell Line, Transformed (PMID 35164634)
- [Isoflurane affects reactive oxygen species metabolic process] which results in increased abundance of Reactive Oxygen Species, in Hippocampus, Neurons, Cell Line, Transformed, Intracellular Space (PMID 32663520)
- [Isoflurane affects reactive oxygen species metabolic process] which results in increased abundance of Reactive Oxygen Species, in Hippocampus, Neurons, Cell Line, Transformed (PMID 35164634)
- MEG3 mRNA affects the reaction [[Isoflurane affects reactive oxygen species metabolic process] which results in increased abundance of Reactive Oxygen Species], in Hippocampus, Neurons, Cell Line, Transformed (PMID 35164634)
- MEG3 protein affects the reaction [[Isoflurane affects reactive oxygen species metabolic process] which results in increased abundance of Malondialdehyde], in Hippocampus, Neurons, Cell Line, Transformed (PMID 35164634)
- NFE2L2 protein affects the reaction [trilobatin inhibits the reaction [[Isoflurane affects reactive oxygen species metabolic process] which results in increased abundance of Reactive Oxygen Species]], in Hippocampus, Neurons, Cell Line, Transformed, Intracellular Space (PMID 32663520)
- trilobatin inhibits the reaction [[Isoflurane affects reactive oxygen species metabolic process] which results in increased abundance of Reactive Oxygen Species], in Hippocampus, Neurons, Cell Line, Transformed, Intracellular Space (PMID 32663520)
- Isoflurane results in decreased regulation of defense response to bacterium, in Neutrophils (PMID 28003439)
- Isoflurane results in decreased short-term memory, in Brain (PMID 20966663)
- L 655,708 inhibits the reaction [Isoflurane results in decreased short-term memory], in Brain (PMID 20966663)
- 2-(1,3-benzodioxol-5-yl)-N-(5-methyl-4-(1-(2-methylbenzoyl)-2,3-dihydroindol-5-yl)-1,3-thiazol-2-yl)acetamide inhibits the reaction [Isoflurane inhibits the reaction [[Glucose deficiency co-treated with Oxygen deficiency] results in decreased superoxide dismutase activity]], in Cerebral Cortex, Neurons, Cells, Cultured (PMID 33508982)
- Isoflurane inhibits the reaction [2-(1,3-benzodioxol-5-yl)-N-(5-methyl-4-(1-(2-methylbenzoyl)-2,3-dihydroindol-5-yl)-1,3-thiazol-2-yl)acetamide promotes the reaction [[Glucose deficiency co-treated with Oxygen deficiency] results in decreased superoxide dismutase activity]], in Cerebral Cortex, Neurons, Cells, Cultured (PMID 33508982)
- Isoflurane inhibits the reaction [[Glucose deficiency co-treated with Oxygen deficiency] results in decreased superoxide dismutase activity], in Cerebral Cortex, Neurons, Cells, Cultured (PMID 33508982)
- Isoflurane results in decreased superoxide dismutase activity, in Hippocampus, Neurons, Cell Line, Transformed (PMID 32663520, 35164634)
- MEG3 protein affects the reaction [Isoflurane results in decreased superoxide dismutase activity], in Hippocampus, Neurons, Cell Line, Transformed (PMID 35164634)
- NFE2L2 protein affects the reaction [trilobatin inhibits the reaction [Isoflurane results in decreased superoxide dismutase activity]], in Hippocampus, Neurons, Cell Line, Transformed (PMID 32663520)
- trilobatin inhibits the reaction [Isoflurane results in decreased superoxide dismutase activity], in Hippocampus, Neurons, Cell Line, Transformed (PMID 32663520)
